Regulon: NrdR regulon
Species: Xylella fastidiosa 9a5c
Database: RegPrecise 3
Biological process: Deoxyribonucleotide biosynthesis
Effector: Deoxyribonucleotides
Regulator family: NrdR
Regulator locus tag: XF0948
Regulog: NrdR - Xanthomonadales
Regulator type: Transcription factor
Regulation mode: repressor
Size: 4 genes in 1 operons
Method: comparative genomics reconstruction; positions are relative to the first gene's start codon

Regulated operons:
- nrdA-nrdB-XF1198-trxA. Sites: TCACAGCATTTTGTGT at -423 (score 5); CCCCATTATCTTGTGG at -391 (score 5.5). Genes: nrdA (XF1196): Ribonucleotide reductase of class Ia (aerobic), alpha subunit (EC 1.17.4.1); nrdB (XF1197): Ribonucleotide reductase of class Ia (aerobic), beta subunit (EC 1.17.4.1); XF1198: putative flavodoxin; trxA (XF1199): Thioredoxin.
